Category: Disturbance in mood
Organism: Homo sapiens
Source: DisGeNet, disease

Members (3):
- IFNG, SIRT2, TRPM2